# neratinib
Type: chemical
Organism: Homo sapiens
Identifier: CHEBI:61397

Targets:
neratinib (chemical) down-regulates EGFR by chemical inhibition. PMID 17311002, Other
neratinib (chemical) down-regulates the activity of EGFR by chemical inhibition. PMID 22037378
neratinib (chemical) down-regulates ERBB2 by chemical inhibition. Other, PMID 23632474
neratinib (chemical) down-regulates the activity of ERBB2 by chemical inhibition. PMID 22037378